Candidate Homo sapiens genes, from OCR of the figure and alias matching: ATM, ZEB1, CDK2

Caption: Core signaling networks that contribute to the development of vasculogenic mimicry. The signaling within vascular systems relies on VE-cadherin, EphA2, and VEGF to initiate the proteolytic cleavage of laminin 5, which results in the extracellular matrix being enriched with pro-migratory fragments γ2x and γ2’. The vascular pathway benefits from Galectin 3, as it increases the levels of VE-cadherin expression. The condition of hypoxia influences all prior pathways through its mediation of key signaling molecule expression. The Wnt proteins will likely encourage vasculogenic mimicry by engaging PKC and PI3K signaling pathways. However, they may also exhibit tumor-suppressive properties under certain conditions. This figure was generated using BioRender software version 04
Paper: Microbial Metabolite Effects on Vasculogenic Mimicry in Metastatic Cancers. Mohammad Kamalabadi Farahani, et al. Cells. 2025 Jun;14(11). PMC12153797, F2
Pathway figure: Core signaling networks that contribute to the development of vasculogenic mimicry
